Curated chemical-gene interactions, Comparative Toxicogenomics Database
Organism: Blattella germanica

Interactions in context:
- GSTD1 protein results in increased metabolism of the compound (PMID 17331184)

Compound: 4-hydroxy-2-nonenal (MeSH C027576)
